Olfr1006 (MGI:MGI:3030840)
Organism: Mus musculus
Type: Gene Ontology causal activity model

Annotated activities:
- Or9g4 acts causally upstream of or within sensory perception of smell [sequence alignment: PMID 14611657]
- Or9g4 acts causally upstream of or within G protein-coupled receptor signaling pathway [sequence alignment: PMID 14611657]
- Or9g4 has olfactory receptor activity [sequence alignment: PMID 14611657]
Other statements:
- Or9g4 (located in membrane) [sequence alignment: PMID 14611657]